# microRNA 129
KEGG ortholog K17368
Symbol: MIR129

Pathways
- MicroRNAs in cancer (map05206)

Functional classification
- KEGG Orthology (KO) > Brite Hierarchies > RNA family > Non-coding RNAs
- Non-coding RNAs > Small non-coding RNA > Micro RNA

Genes in model organisms
- Homo sapiens (human): MIR129-1, MIR129-2
- Mus musculus (house mouse): Mir129-1, Mir129-2
- Rattus norvegicus (rat): Mir129-2, Mir129-1
- Danio rerio (zebrafish): dre-mir-129-2, dre-mir-129-1

References
- Wu J et al. miR-129 regulates cell proliferation by downregulating Cdk6 expression. Cell Cycle 9:1809-18 (2010) PMID:20404570
